# NAD(+) hydrolase SARM1 (gene SARM1, UniProt F1QWA8, HMDBP12380); also called NADase SARM1, NADP(+) hydrolase SARM1, Sterile alpha and TIR motif-containing protein 1

Organism: Danio rerio
EC: 3.2.2.6, 3.2.2.-
Specific function: NAD(+) hydrolase, which plays a key role in axonal degeneration following injury by regulating NAD(+) metabolism (PubMed:32001778). Acts as a negative regulator of MYD88- and TRIF-dependent toll-like receptor signaling pathway by promoting Wallerian degeneration, an injury-induced form of programmed subcellular death which involves degeneration of an axon distal to the injury site (By similarity). Wallerian degeneration is triggerred by NAD(+) depletion: in response to injury, SARM1 is activated and catalyzes cleavage of NAD(+) into ADP-D-ribose (ADPR), cyclic ADPR (cADPR) and nicotinamide; NAD(+) cleavage promoting cytoskeletal degradation and axon destruction (PubMed:28334607). Also able to hydrolyze NADP(+), but not other NAD(+)-related molecules (By similarity). Can activate neuronal cell death in response to stress (By similarity).
Domains: SAM_2 (PF07647), SAM_1 (PF00536), TIR_2 (PF13676)

## Associated metabolites
Cyclic ADP-ribose

## Gene Ontology
Biological process: negative regulation of MyD88-independent toll-like receptor signaling pathway; NAD catabolic process; regulation of neuron death; signal transduction; response to axon injury; nervous system development; innate immune response; cell differentiation
Cellular component: dendrite; mitochondrion; synapse; axon
Molecular function: signaling adaptor activity; NAD+ nucleotidase, cyclic ADP-ribose generating; NAD(P)+ nucleosidase activity; NAD+ nucleosidase activity

## References
PMID 23594743, PMID 28334607, PMID 14687934, PMID 32001778, PMID 32728661